Organism: Sodalis glossinidius (strain morsitans)

Member: tRNA sulfurtransferase, gene thiI (SG0659), UniProt Q2NV91, EC 2.8.1.4
  [ThiI sulfur-carrier protein]-S-sulfanyl-L-cysteine + a uridine in tRNA + 2 reduced [2Fe-2S]-[ferredoxin] + ATP + H(+) = [ThiI sulfur-carrier protein]-L-cysteine + a 4-thiouridine in tRNA + 2 oxidized [2Fe-2S]-[ferredoxin] + AMP + diphosphate [RHEA:24176]
  [ThiS sulfur-carrier protein]-C-terminal Gly-Gly-AMP + S-sulfanyl-L-cysteinyl-[cysteine desulfurase] + AH2 = [ThiS sulfur-carrier protein]-C-terminal-Gly-aminoethanethioate + L-cysteinyl-[cysteine desulfurase] + A + AMP + 2 H(+) [RHEA:43340]
  Location: Cytoplasm
  Function: Catalyzes the ATP-dependent transfer of a sulfur to tRNA to produce 4-thiouridine in position 8 of tRNAs, which functions as a near-UV photosensor. Also catalyzes the transfer of sulfur to the sulfur carrier protein ThiS, forming ThiS-thiocarboxylate. This is a step in the synthesis of thiazole, in the thiamine biosynthesis pathway. The sulfur is donated as persulfide by IscS.
  Evidence for the pathway: by sequence model

Pathway: thiamine diphosphate biosynthesis (cofactor biosynthesis) in Sodalis glossinidius (strain morsitans).
